2-(5Z,8Z,11Z,14Z)-eicosatetraenoyl-sn-glycero-3-phosphoethanolamine (cpd40686) in ModelSEED biochemistry

formula C25H44NO7P, charge 0; SMILES CCCCC/C=C\C/C=C\C/C=C\C/C=C\CCCC(=O)O[C@H](CO)COP(=O)([O-])OCC[NH3+]; InChIKey YWOCITMXHHTBAW-XSQXPFHXSA-N

Synonyms: 2-(5Z,8Z,11Z,14Z)-icosatetraenoyl-sn-glycero-3-phosphoethanolamine zwitterion; 2-arachidonoyl-GPE; 2-arachidonoyllysophosphatidylethanolamine zwitterion; 2-azaniumylethyl (2R)-3-hydroxy-2-[(5Z,8Z,11Z,14Z)-icosa-5,8,11,14-tetraenoyloxy]propyl phosphate; GPE(20:4); LPE[0:0/20:4(omega-6)] zwitterion

ChEBI 76091

Formed in:
- N-(acetyl)-sphing-4-enine + 1-hexadecanoyl-2-(5Z,8Z,11Z,14Z-eicosatetraenoyl)-sn-glycero-3-phosphoethanolamine <=> 1-hexadecanoyl-N-(acetyl)-sphing-4-enine + 2-(5Z,8Z,11Z,14Z)-eicosatetraenoyl-sn-glycero-3-phosphoethanolamine (rxn50891)
- H2O + 1-hexadecanoyl-2-(5Z,8Z,11Z,14Z-eicosatetraenoyl)-sn-glycero-3-phosphoethanolamine => H+ + Palmitate + 2-(5Z,8Z,11Z,14Z)-eicosatetraenoyl-sn-glycero-3-phosphoethanolamine (rxn51374)
Consumed in:
- O2 + 2 H+ + Donor-H2 + 2-(5Z,8Z,11Z,14Z)-eicosatetraenoyl-sn-glycero-3-phosphoethanolamine <=> H2O + Sulfur-Acceptors + 2-[(11R)-hydroxy-(5Z,8Z,12E,14Z)-eicosatetraenoyl]-sn-glycero-3-phosphoethanolamine (rxn53544)
- 2 O2 + 2-(5Z,8Z,11Z,14Z)-eicosatetraenoyl-sn-glycero-3-phosphoethanolamine => 2-(prostaglandin G2)-sn-glycero-3-phosphoethanolamine (rxn53656)